Kinetic measurements of one enzymatic reaction
Rhodococcus sp.: amidase (EC 3.5.1.4). Source: Acyl transfer activity of an amidase from Rhodococcus sp. strain R312: formation of a wide range of hydroxamic acids (PMID 9687439).
  forward direction; rate law Ping Pong Bi Bi; recombinant; pH 8, 22 °C; concentration(unknown compound) 0.00165 mg/ml, concentration(L-Threoninamide) 0.1 M, concentration(Hydroxylamine) 0.5 M, Km(L-Threoninamide) 0.016 M, Km(Hydroxylamine) 0.025 M, kcat 38 s^-1

Reaction: Hydroxylamine + L-Threoninamide <-> NH3 + L-Threoninoylhydroxamic acid (SABIO-RK)